capza1a (ZFIN:ZDB-GENE-030131-5237)
Organism: Danio rerio
Type: Gene Ontology causal activity model

Other statements:
- capza1a (located in Z disc) [PMID 18347070]